Csn1s2a (MGI:MGI:88542)
Organism: Mus musculus
Type: Gene Ontology causal activity model

Other statements:
- Csn1s2a (located in extracellular region (part of mammary gland milk)) [direct assay: PMID 16106354]